cycloartenol biosynthesis

Organism: Arabidopsis thaliana
Source: AraCyc PMN 17

Reactions in order:
1. (3S)-2,3-epoxy-2,3-dihydrosqualene => cycloartenol (EC 5.4.99.8; CYCLOARTENOL-SYNTHASE-RXN)
   enzyme: cycloartenol synthase, encoded by CAS1 (AT2G07050)

Genes (1): CAS1

Identifier: PWY-8028
Pathway class: Sterol Biosynthesis; Triterpenoid Biosynthesis
Linked pathways: cycloartenol -> phytosterol biosynthesis (plants); (3S)-2,3-epoxy-2,3-dihydrosqualene -> epoxysqualene biosynthesis
References: PMID 18154734, 21526825, 16754609, 9383366

Summary:
Oxidosqualene cyclases (OSCs) are among the most conserved sterol bosynthetic enzymes at the sequence level, and homologues have been detected in all species capable of sterol synthesis. There are two main types of sterols-producing OSCs based on the end product of the cyclization: EC 5.4.99.7, lanosterol synthase, which is found in animals, fungi, choanozoa, trypanosomatids, dinoflagellates, and some bacteria such as Methylococcus capsulatus; and EC 5.4.99.8, cycloartenol synthase, which is found in higher plants, red and green algae, amoebozoa, diatoms, euglenids, heterolobosea and some bacteria such as Stigmatella aurantiaca (see cycloartenol biosynthesis) [PMID 12519197, 24596261]. A rare third type is EC 5.4.99.47, parkeol synthase [PMID 21526825]. The reaction catalyzed by OSCs is remarkably complex [PMID 16754609]. The key steps in the cyclization include: 1. Positioning of squalene 2,3-epoxide in a prefolded configuration within the active site. 2. Protonation of the epoxide group by a catalytic acid. 3. Ring formation, during which cation intermediates are stabilized by cation–π interactions with aromatic residues of the active site, followed by migration of the cation out to C20. 4. Skeletal rearrangement via hydride- and methyl-shifts (largely spontaneous) as the proton migrates back to a region of high π-electron density around the B/C rings. 5. Deprotonation by basic residues to quench the final protosteryl cation; the position of the deprotonation determines the OSC product (lanosterol versus cycloartenol). It has been proposed that the ancestral sterol biosynthesis pathway produced cycloartenol as a final product, and that the evolution of the pathway beyond cycloartenol took place only as a result of the rising concentrations of oxygen in the atmosphere following the onset of photosynthesis [PMID 9383366].
